Regulator: SIT4
Species: Saccharomyces cerevisiae S288C
Database: Saccharomyces Genome Database
Regulator gene: YDL047W, type 2A-related serine/threonine-protein phosphatase SIT4

Activated targets (2):
- GLN3 (YER040W), nitrogen-responsive transcriptional regulator GLN3: Western blot, cellular response to ammonia; Western blot, cellular response to nitrogen compound
- BUL1 (YMR275C), ubiquitin-ubiquitin ligase BUL1: Western blot, cellular response to glucose stimulus; Western blot
